Pathway: L-cysteine biosynthesis
Organism: Staphylococcus aureus (strain N315)

Class: Amino-acid biosynthesis

Sub-pathway: L-cysteine from L-serine
Step 1 of 2: Serine acetyltransferase, gene cysE (SA0487), UniProt P67765, EC 2.3.1.30
  L-serine + acetyl-CoA = O-acetyl-L-serine + CoA [RHEA:24560]
  Location: Cytoplasm
Step 2 of 2: Cysteine synthase, gene cysK (SA0471), UniProt P63871, EC 2.5.1.47
  O-acetyl-L-serine + hydrogen sulfide = L-cysteine + acetate [RHEA:14829]
  Cofactors: pyridoxal 5'-phosphate
